Curated chemical-gene interactions, Comparative Toxicogenomics Database
Organism: Mus musculus

The compound results in increased expression of mRNA:
- Aqp2 (PMID 16495377)

The compound results in increased expression of protein:
- Aqp2 (PMID 16495377)

Interactions in context:
- Lithium inhibits the reaction [the compound results in increased expression of AQP2 mRNA] (PMID 16495377)
- Lithium inhibits the reaction [the compound results in increased expression of AQP2 protein] (PMID 16495377)
- [Atrazine affects the metabolism of AVP protein] which results in increased abundance of the compound (PMID 33485040)
- GSK3B protein affects the reaction [the compound results in increased abundance of Cyclic AMP] (PMID 20056751)

Compound: Deamino Arginine Vasopressin (MeSH D003894)
